MNXR111108: dehydrospermidine:[enzyme]-lysine N-4-aminobutylidenetransferase

Reaction: [eIF5A-precursor]-lysine (MNXM17467) + dehydrospermidine (MNXM4697) = H(+) (MNXM1) + propane-1,3-diamine (MNXM350) + N-(4-Aminobutylidene)-[eIF5A-precursor]-lysine (MNXM6342)
Mass and charge balanced.
Compounds:
- [eIF5A-precursor]-lysine (MNXM17467; keggC:C07281), C7H13N3O2*2, charge 0, SMILES [*]NC(=O)[C@H](CCCCN)NC([*])=O
- dehydrospermidine (MNXM4697; chebi:58732), C7H20N3, charge 3, SMILES [NH3+]CCC/C=[NH+]/CCC[NH3+]
- H(+) (MNXM1; mnx:PROTON), H, charge 1, SMILES [H+]
- propane-1,3-diamine (MNXM350; chebi:57484), C3H12N2, charge 2, SMILES [NH3+]CCC[NH3+]
- N-(4-Aminobutylidene)-[eIF5A-precursor]-lysine (MNXM6342; chebi:80130), C11H20N4O2*2, charge 0, SMILES [*]NC(=O)[C@H](CCCC/N=C/CCCN)NC([*])=O
EC numbers: 2.5.1.46 (deoxyhypusine synthase)

The same reaction in each source database:
- KEGG R07479 (dehydrospermidine:[enzyme]-lysine N-4-aminobutylidenetransferase): Dehydrospermidine + [eIF5A-precursor]-lysine <=> N-(4-Aminobutylidene)-[eIF5A-precursor]-lysine + 1,3-Diaminopropane
- ModelSEED rxn07310 (dehydrospermidine:[enzyme]-lysine N-4-aminobutylidenetransferase; R07479): [enzyme]-lysine + Dehydrospermidine = 1,3-Propanediamine + N-(4-Aminobutylidene)-[enzyme]-lysine
